Organism: Homo sapiens

Regulation collected from pathway and interaction resources:
- Binding partners, no direction known: RAF1 [DIP, Lit-BM-17; PMID 7782277]

Intercellular roles and location: intracellular
NetPath pathways: Corticotropin-releasing hormone (CRH)

Target: GNB2
Identifier: Q6FHM2